Drug: Droxidopa (JP18/USAN/INN)
KEGG drug D01277
Also called: Dops (TN); Northera (TN)

[Properties]
  Formula: C9H11NO5
  Exact mass: 213.0637
  Mol weight: 213.19

[Efficacy]
  Antiparkinsonian, Replenisher (noradrenalin)

[Diseases]
  Parkinson disease
  Multiple system atrophy
  Dopamine beta-hydroxylase deficiency

[Targets]
  ADRA1
  ADRA2
  ADRB

[Pathways of the targets]
  Neuroactive ligand-receptor interaction (hsa04080)
  Adrenergic signaling in cardiomyocytes (hsa04261)

[Class]
  Neuropsychiatric agent
  DG01967  Antiparkinson agent

[Classification]
  Anatomical Therapeutic Chemical (ATC) classification > C CARDIOVASCULAR SYSTEM > C01 CARDIAC THERAPY > C01C CARDIAC STIMULANTS EXCL. CARDIAC GLYCOSIDES > C01CA Adrenergic and dopaminergic agents > C01CA27 Droxidopa
  USP drug classification > Cardiovascular Agents > Alpha-adrenergic Agonists > Droxidopa
  Therapeutic category of drugs in Japan > 1  Agents affecting nervous system and sensory organs > 11  Agents affecting central nervous system > 116  Antiparkinsonian agents > 1169  Others
  Drug groups > Neuropsychiatric agent > DG01967  Antiparkinson agent
  Drug classes > Neuropsychiatric agent > DG01967  Antiparkinson agent
  Target-based classification of drugs > G Protein-coupled receptors > Rhodopsin family > Adrenaline > ADRA1
  Target-based classification of drugs > G Protein-coupled receptors > Rhodopsin family > Adrenaline > ADRA2
  Target-based classification of drugs > G Protein-coupled receptors > Rhodopsin family > Adrenaline > ADRB
  Drugs listed in the Japanese Pharmacopoeia > Chemicals
  New drug approvals in the USA [br08319.html] > New molecular entities and new therapeutic biological products
  New drug approvals in the USA, Europe and Japan [br08328.html] > Approval dates by FDA, EMA and PMDA

[Comment]
  precursor of Norepinephrine
  Therapeutic category: 1169
  ATC code: C01CA27
  Product: D01277<JP/US>

[Cross-references]
  CAS: 23651-95-8
  PubChem: 7848340
  LigandBox: D01277
  NIKKAJI: J22.085J
